Possible Homo sapiens genes, matched automatically to the figure's text: CDHR3, IRF3, TLR8, TLR3, TLR7, IRF1, ICAM1, IRF7, TRAF6
Possible Mus musculus genes, matched automatically to the figure's text: Cdhr3, Irf3, Tlr8, Tlr3, Tlr7, Irf1, Irf7, Traf6

Caption: (A) Graphical illustration of the induction of type III interferon gene expression upon rhinovirus infection. HRV enters the cell via ICAM-1 receptor, CDHR3 receptor or via clathrin-mediated LDLR endocytosis. Viral cytosolic and endosomal ssRNA and dsRNA can be detected by PRR and PRM such as RIG-1 or MDA-5 (cytosolic) or TLR3 and TLR7/8 (endosomal), respectively. PRR and PRM induce downstream signaling cascades leading to recruitment of IRFs and NF-κB that promote type III interferon gene expression in the nucleus. (B) Graphical illustration of the signaling pathway after TLR 7 and 8 activation by resiquimod (R848). TLR 7 and 8 are located in intracellular vesicles, where they bind ssRNA or substances that mimic their structure. After activation, the signal is transduced via Myeloid differentiation primary response 88 (MyD88). Important mediators are TNF receptor-associated factor (TRAF) 3 and 6 as well as different interleukin-1 receptor associated kinase family members (IRAKs). Interferon regulatory factors (IRF) 3 and 7 and nuclear factor ‘kappa-light-chain-enhancer’ of activated B-cells (NF-κB) are the key regulatory factors that influence the gene expression in the nucleus. As a result the production of pro-inflammatory cytokines and type I interferons is enhanced.
Paper: Regulation and Function of Interferon-Lambda (IFNλ) and Its Receptor in Asthma. Susanne Krammer, et al. Front Immunol. 2021;12:731807. PMC8660125, F1
Pathway figure: Regulation and Function of Interferon-Lambda (IFNλ) and Its Receptor in Asthma
